Curated chemical-gene interactions, Comparative Toxicogenomics Database (part 4 of 8)
Organism: Mus musculus

- Melatonin inhibits the reaction [[Formaldehyde co-treated with diisononyl phthalate] promotes the reaction [[OVAL protein results in increased reactive oxygen species biosynthetic process] which results in increased abundance of the compound]], in Lung (PMID 29758289)
- [Methamphetamine results in increased reactive oxygen species biosynthetic process] which results in increased abundance of the compound, in Corpus Striatum (PMID 31422080)
- NFE2L2 gene mutant form promotes the reaction [[perfluorooctane sulfonic acid results in increased reactive oxygen species biosynthetic process] which results in increased abundance of the compound], in Astrocytes (PMID 33812015)
- NFE2L2 gene mutant form promotes the reaction [[perfluorooctanoic acid results in increased reactive oxygen species biosynthetic process] which results in increased abundance of the compound], in Astrocytes (PMID 33812015)
- [perfluorooctane sulfonic acid results in increased reactive oxygen species biosynthetic process] which results in increased abundance of the compound, in Astrocytes (PMID 33812015)
- [perfluorooctanoic acid results in increased reactive oxygen species biosynthetic process] which results in increased abundance of the compound, in Astrocytes (PMID 33812015)
- PRKCD protein affects the reaction [[Methamphetamine results in increased reactive oxygen species biosynthetic process] which results in increased abundance of the compound], in Corpus Striatum (PMID 31422080)
- Valproic Acid inhibits the reaction [[Dextroamphetamine results in increased reactive oxygen species biosynthetic process] which results in increased abundance of the compound], in Prefrontal Cortex, Mitochondria (PMID 31760073)
- Valproic Acid inhibits the reaction [[Dextroamphetamine results in increased reactive oxygen species biosynthetic process] which results in increased abundance of the compound], in Prefrontal Cortex, Cytosol (PMID 31760073)
- 1,1-dimethylbutyl-1-deoxy-Delta(9)-THC inhibits the reaction [[lipopolysaccharide, E coli O55-B5 affects reactive oxygen species metabolic process] which results in increased abundance of the compound], in Brain, Microglia, Cells, Cultured, Intracellular Space (PMID 30620895)
- 1,2-bis(2-aminophenoxy)ethane N,N,N',N'-tetraacetic acid acetoxymethyl ester inhibits the reaction [[Cadmium Chloride affects reactive oxygen species metabolic process] which results in increased abundance of the compound], in Testis, Cell Line, Transformed (PMID 36731763)
- 1,2-Dihydroxybenzene-3,5-Disulfonic Acid Disodium Salt inhibits the reaction [[Silicon Dioxide affects reactive oxygen species metabolic process] which results in increased abundance of the compound], in Pulmonary Alveoli, Macrophages, Cells, Cultured (PMID 34170461)
- [15-deoxyprostaglandin J2 affects reactive oxygen species metabolic process] which results in increased abundance of the compound, in Keratinocytes, Cell Line, Tumor (PMID 26513129)
- [1-(6-(3,5-dichloro-4-hydroxyphenyl)-4-((4-((dimethylamino)methyl)cyclohexyl)amino)-1,5-naphthyridin-3-yl)ethanone affects reactive oxygen species metabolic process] which results in increased abundance of the compound, in Oocytes (PMID 35760214)
- 18alpha,20beta-hydroxy-11-oxo-norolean-12-en-3beta-yl-2-O-beta-D-glucopyranurosyl-alpha-D-glucopyranosiduronate magnesium tetrahydrate inhibits the reaction [[Arsenic Trioxide affects reactive oxygen species metabolic process] which results in increased abundance of the compound], in Heart, Intracellular Space (PMID 33603344)
- 18alpha,20beta-hydroxy-11-oxo-norolean-12-en-3beta-yl-2-O-beta-D-glucopyranurosyl-alpha-D-glucopyranosiduronate magnesium tetrahydrate inhibits the reaction [[Arsenic Trioxide affects reactive oxygen species metabolic process] which results in increased abundance of the compound], in Kidney (PMID 35317438)
- 18alpha,20beta-hydroxy-11-oxo-norolean-12-en-3beta-yl-2-O-beta-D-glucopyranurosyl-alpha-D-glucopyranosiduronate magnesium tetrahydrate inhibits the reaction [[Arsenic Trioxide affects reactive oxygen species metabolic process] which results in increased abundance of the compound], in Liver (PMID 33846815)
- 1-aminobenzotriazole inhibits the reaction [[Acetaminophen results in increased reactive oxygen species metabolic process] which results in increased abundance of the compound], in Spleen (PMID 38825056)
- [1-Methyl-4-phenyl-1,2,3,6-tetrahydropyridine affects reactive oxygen species metabolic process] which results in increased abundance of the compound, in Mesencephalon (PMID 33359019)
- [1-Methyl-4-phenylpyridinium affects reactive oxygen species metabolic process] which results in increased abundance of the compound, in Neurons, Cell Line, Transformed (PMID 37822284)
- 2-(1-carboxy-2-(3-(3,5-dichlorobenzyl)-3H-imidazol-4-yl)ethylamino)-4-methylpentanoic acid inhibits the reaction [lipoxin A4 inhibits the reaction [[lipopolysaccharide, E coli O55-B5 affects reactive oxygen species metabolic process] which results in increased abundance of the compound]], in Lung (PMID 29969931)
- 2-(4-chlorophenoxy)-N-(4-(2-(4-chlorophenoxy)acetamido)cyclohexyl)acetamide inhibits the reaction [[arsenite affects reactive oxygen species metabolic process] which results in increased abundance of the compound], in Myoblasts, Mitochondria (PMID 35964836)
- 2-(4-chlorophenoxy)-N-(4-(2-(4-chlorophenoxy)acetamido)cyclohexyl)acetamide inhibits the reaction [[arsenite affects reactive oxygen species metabolic process] which results in increased abundance of the compound], in Myoblasts, Cell Line (PMID 37659621)
- 2-(4-morpholinyl)-8-phenyl-4H-1-benzopyran-4-one affects the reaction [ADORA2B protein affects the reaction [[Palmitic Acid results in increased reactive oxygen species metabolic process] which results in increased abundance of the compound]], in Chondrocytes, Cell Line, Tumor (PMID 38174997)
- 2-(4-morpholinyl)-8-phenyl-4H-1-benzopyran-4-one inhibits the reaction [notoginsenoside R1 inhibits the reaction [[triethylene glycol dimethacrylate affects reactive oxygen species metabolic process] which results in increased abundance of the compound]], in Dental Papilla, Cell Line, Mitochondria (PMID 33689844)
- 2-(4-morpholinyl)-8-phenyl-4H-1-benzopyran-4-one inhibits the reaction [SMARCA4A protein inhibits the reaction [[Glucose affects reactive oxygen species metabolic process] which results in increased abundance of the compound]], in Podocytes, Cell Line, Transformed, Intracellular Space (PMID 33270355)
- 2-(4-morpholinyl)-8-phenyl-4H-1-benzopyran-4-one promotes the reaction [[Palmitic Acid results in increased reactive oxygen species metabolic process] which results in increased abundance of the compound], in Chondrocytes, Cell Line, Tumor (PMID 38174997)
- 2-aminoethoxydiphenyl borate inhibits the reaction [[[Adenosine Triphosphate co-treated with [sodium arsenite results in increased abundance of arsenite]] affects reactive oxygen species metabolic process] which results in increased abundance of the compound], in Myoblasts, Cell Line, Mitochondria (PMID 34453993)
- 2-aminoethoxydiphenyl borate inhibits the reaction [[[sodium arsenite results in increased abundance of arsenite] which affects reactive oxygen species metabolic process] which results in increased abundance of the compound], in Muscle Fibers, Skeletal, Cell Line, Intracellular Space (PMID 34453993)
- 2-aminoethoxydiphenyl borate inhibits the reaction [[[sodium arsenite results in increased abundance of arsenite] which affects reactive oxygen species metabolic process] which results in increased abundance of the compound], in Muscle Fibers, Skeletal, Cell Line, Mitochondria (PMID 34453993)
- 2-aminoethyl diphenylborinate inhibits the reaction [[Buthionine Sulfoximine affects reactive oxygen species metabolic process] which results in increased abundance of the compound], in Kidney Tubules, Collecting, Cell Line, Intracellular Space (PMID 33309544)
- 2-aminoethyl diphenylborinate inhibits the reaction [[Buthionine Sulfoximine affects reactive oxygen species metabolic process] which results in increased abundance of the compound], in Kidney Tubules, Collecting, Cell Line, Mitochondria (PMID 33309544)
- 2-chloro-5-nitrobenzanilide affects the reaction [caryophyllene inhibits the reaction [[lipopolysaccharide, E coli O55-B5 affects reactive oxygen species metabolic process] which results in increased abundance of the compound]], in Brain, Microglia, Cells, Cultured, Intracellular Space (PMID 30620895)
- [2-Methoxyestradiol affects reactive oxygen species metabolic process] which results in increased abundance of the compound, in Oocytes (PMID 36414027)
- 2-tert-butylhydroquinone inhibits the reaction [[Cisplatin affects reactive oxygen species metabolic process] which results in increased abundance of the compound], in Hair Cells, Auditory, Cell Line, Transformed (PMID 32428544)
- 2-tert-butylhydroquinone inhibits the reaction [[Matrines affects reactive oxygen species metabolic process] which results in increased abundance of the compound], in Fetus, Hepatocytes, Cell Line, Intracellular Space (PMID 37716422)
- 3-(2,4-dichloro-5-methoxyphenyl)-2-sulfanyl-4(3H)-quinazolinone inhibits the reaction [notoginsenoside R1 inhibits the reaction [[triethylene glycol dimethacrylate affects reactive oxygen species metabolic process] which results in increased abundance of the compound]], in Dental Papilla, Cell Line, Mitochondria (PMID 33689844)
- [3,4,5,3',4'-pentachlorobiphenyl affects reactive oxygen species metabolic process] which results in increased abundance of the compound, in Colon, Epithelial Cells (PMID 37598416)
- 3-(4-chlorophenylselanyl)-1-methyl-1H-indole inhibits the reaction [[Lipopolysaccharides affects reactive oxygen species metabolic process] which results in increased abundance of the compound], in Neutrophils (PMID 33038329)
- 3-(4-chlorophenylselanyl)-1-methyl-1H-indole inhibits the reaction [[Lipopolysaccharides affects reactive oxygen species metabolic process] which results in increased abundance of the compound], in Lymphocytes (PMID 33038329)
- 3-(4-chlorophenylselanyl)-1-methyl-1H-indole inhibits the reaction [[Lipopolysaccharides affects reactive oxygen species metabolic process] which results in increased abundance of the compound], in Monocytes (PMID 33038329)
- 3-(4-chlorophenylselanyl)-1-methyl-1H-indole inhibits the reaction [[Lipopolysaccharides affects reactive oxygen species metabolic process] which results in increased abundance of the compound], in Prefrontal Cortex (PMID 33038329)
- 3-(4-chlorophenylselanyl)-1-methyl-1H-indole inhibits the reaction [[Lipopolysaccharides affects reactive oxygen species metabolic process] which results in increased abundance of the compound], in Hippocampus (PMID 33038329)
- 4-(4-fluorophenyl)sulfonyl-5-methylthio-2-phenyloxazole analog inhibits the reaction [[[Palmitic Acid co-treated with Lipopolysaccharides] affects reactive oxygen species metabolic process] which results in increased abundance of the compound], in Macrophages, Cells, Cultured, Mitochondria (PMID 29650965)
- 4-(4-fluorophenyl)sulfonyl-5-methylthio-2-phenyloxazole inhibits the reaction [[[Palmitic Acid co-treated with Lipopolysaccharides] affects reactive oxygen species metabolic process] which results in increased abundance of the compound], in Macrophages, Cells, Cultured, Mitochondria (PMID 29650965)
- 4-amylcinnamoylanthranilic acid inhibits the reaction [[Buthionine Sulfoximine affects reactive oxygen species metabolic process] which results in increased abundance of the compound], in Kidney Tubules, Collecting, Cell Line, Intracellular Space (PMID 33309544)
- 4-hydroxybenzoic acid inhibits the reaction [[lipopolysaccharide, E coli O55-B5 affects reactive oxygen species metabolic process] which results in increased abundance of the compound], in Bone Marrow, Macrophages, Intracellular Space (PMID 39389441)
- 4-phenylbutyric acid inhibits the reaction [[Ficusin results in increased reactive oxygen species metabolic process] which results in increased abundance of the compound], in Mitochondria, Liver (PMID 39299507)
- 6,7-dihydroxyflavone inhibits the reaction [[Hydrogen Peroxide results in increased reactive oxygen species metabolic process] which results in increased abundance of the compound], in RAW 264.7 Cells (PMID 38053484)
- 6,7-dihydroxyflavone inhibits the reaction [[Lipopolysaccharides results in increased reactive oxygen species metabolic process] which results in increased abundance of the compound], in RAW 264.7 Cells (PMID 38053484)
- 6,7-dihydroxyflavone inhibits the reaction [[tert-Butylhydroperoxide results in increased reactive oxygen species metabolic process] which results in increased abundance of the compound], in RAW 264.7 Cells (PMID 38053484)
- [6-formylindolo(3,2-b)carbazole affects reactive oxygen species metabolic process] which results in increased abundance of the compound, in Skin, Cell Line, Tumor (PMID 34856342)
- 6-formylindolo(3,2-b)carbazole inhibits the reaction [[diphenyleneiodonium affects reactive oxygen species metabolic process] which results in decreased abundance of the compound], in Skin, Cell Line, Tumor (PMID 34856342)
- 6-hydroxy-2,5,7,8-tetramethylchroman-2-carboxylic acid inhibits the reaction [[anandamide affects reactive oxygen species metabolic process] which results in increased abundance of the compound], in Keratinocytes, Cell Line, Tumor (PMID 26513129)
- 6-hydroxy-2,5,7,8-tetramethylchroman-2-carboxylic acid inhibits the reaction [[Silicon Dioxide affects reactive oxygen species metabolic process] which results in increased abundance of the compound], in Pulmonary Alveoli, Macrophages, Cells, Cultured (PMID 34170461)
- [6-hydroxy-5-((p- sulfophenyl)azo)-2-naphthalenesulfonic acid disodium salt affects reactive oxygen species metabolic process] which results in increased abundance of the compound, in Intestine, Small, Organoids (PMID 33063357)
- 6-methoxyflavone inhibits the reaction [[lipopolysaccharide, E coli O55-B5 results in increased reactive oxygen species metabolic process] which results in increased abundance of the compound], in Microglia, Cell Line, Transformed, Intracellular Space (PMID 35272244)
- 7-Ala-angiotensin (1-7) inhibits the reaction [lipoxin A4 inhibits the reaction [[lipopolysaccharide, E coli O55-B5 affects reactive oxygen species metabolic process] which results in increased abundance of the compound]], in Lung (PMID 29969931)
- 7-hydroxyflavone inhibits the reaction [[Hydrogen Peroxide results in increased reactive oxygen species metabolic process] which results in increased abundance of the compound], in RAW 264.7 Cells (PMID 38053484)
- 7-hydroxyflavone inhibits the reaction [[Lipopolysaccharides results in increased reactive oxygen species metabolic process] which results in increased abundance of the compound], in RAW 264.7 Cells (PMID 38053484)
- 7-methyl-5-(1-((3-(trifluoromethyl)phenyl)acetyl)-2,3-dihydro-1H-indol-5-yl)-7H-pyrrolo(2,3-d)pyrimidin-4-amine inhibits the reaction [[Acrolein affects reactive oxygen species metabolic process] which results in increased abundance of the compound], in Insulin-Secreting Cells, Cell Line (PMID 34813903)
- [9,10-Dimethyl-1,2-benzanthracene affects reactive oxygen species metabolic process] which results in increased abundance of the compound, in Leydig Cells, Cell Line, Intracellular Space (PMID 35908932)
- [Acetaminophen affects reactive oxygen species metabolic process] which results in increased abundance of the compound, in Liver (PMID 33271250, 34890640)
- [Acetaminophen affects reactive oxygen species metabolic process] which results in increased abundance of the compound, in Hepatocytes, Mitochondria (PMID 37046119)
- [Acetaminophen results in increased reactive oxygen species metabolic process] which results in increased abundance of the compound, in Spleen (PMID 38825056)
- [Acetaminophen results in increased reactive oxygen species metabolic process] which results in increased abundance of the compound, in Hepatocytes, Cell Line, Transformed (PMID 39827450)
- acetovanillone inhibits the reaction [[ALB modified form affects reactive oxygen species metabolic process] which results in increased abundance of the compound], in Heart, Fibroblasts, Cells, Cultured (PMID 34609854)
- acetovanillone inhibits the reaction [[[Lipopolysaccharides co-treated with Uric Acid] affects reactive oxygen species metabolic process] which results in increased abundance of the compound], in RAW 264.7 Cells, Intracellular Space (PMID 36796188)
- [Acetylcysteine affects reactive oxygen species metabolic process] which results in decreased abundance of the compound, in Skin, Cell Line, Tumor (PMID 34856342)
- [[Acetylcysteine co-treated with raubasine] results in increased reactive oxygen species metabolic process] which results in increased abundance of the compound, in Liver, Cell Line, Tumor (PMID 38064316)
- Acetylcysteine inhibits the reaction [[[Adenosine Triphosphate results in increased activity of P2RX7 protein] which affects reactive oxygen species metabolic process] which results in increased abundance of the compound], in Microglia, Cell Line (PMID 23431238)
- Acetylcysteine inhibits the reaction [[[Air Pollutants, Occupational results in increased abundance of Particulate Matter] which affects reactive oxygen species metabolic process] which results in increased abundance of the compound], in Lung, Epithelial Cells, Cell Line, Intracellular Space (PMID 27208422)
- Acetylcysteine inhibits the reaction [[[Aluminum Chloride results in increased abundance of Aluminum] which affects reactive oxygen species metabolic process] which results in increased abundance of the compound], in Femur (PMID 34547296)
- Acetylcysteine inhibits the reaction [[anandamide affects reactive oxygen species metabolic process] which results in increased abundance of the compound], in Keratinocytes, Cell Line, Tumor (PMID 26513129)
- Acetylcysteine inhibits the reaction [[arachidonyl-2-chloroethylamide affects reactive oxygen species metabolic process] which results in increased abundance of the compound], in Neutrophils (PMID 32033504)
- Acetylcysteine inhibits the reaction [[Arsenic Trioxide affects reactive oxygen species metabolic process] which results in increased abundance of the compound], in RAW 264.7 Cells (PMID 33462182)
- Acetylcysteine inhibits the reaction [[Benzo(a)pyrene results in increased reactive oxygen species metabolic process] which results in increased abundance of the compound], in Myoblasts, Cell Line, Intracellular Space (PMID 35567930)
- Acetylcysteine inhibits the reaction [[Benzo(a)pyrene results in increased reactive oxygen species metabolic process] which results in increased abundance of the compound], in Myoblasts, Cell Line, Mitochondria (PMID 35567930)
- Acetylcysteine inhibits the reaction [[bisphenol A affects reactive oxygen species metabolic process] which results in increased abundance of the compound], in Colon, Epithelial Cells, Cell Line (PMID 33485121)
- Acetylcysteine inhibits the reaction [[bosutinib results in increased reactive oxygen species metabolic process] which results in increased abundance of the compound], in Liver, Cell Line, Transformed (PMID 39134127)
- Acetylcysteine inhibits the reaction [[Buthionine Sulfoximine affects reactive oxygen species metabolic process] which results in increased abundance of the compound], in Lens, Crystalline, Epithelial Cells, Cell Line (PMID 35123994)
- Acetylcysteine inhibits the reaction [[Cacodylic Acid affects reactive oxygen species metabolic process] which results in increased abundance of the compound], in Leydig Cells, Cell Line, Tumor, Intracellular Space (PMID 36000705)
- Acetylcysteine inhibits the reaction [[Cadmium Chloride results in increased reactive oxygen species metabolic process] which results in increased abundance of the compound], in Leydig Cells, Cell Line, Transformed, Intracellular Space (PMID 36750343)
- Acetylcysteine inhibits the reaction [[Cadmium results in increased reactive oxygen species metabolic process] which results in increased abundance of the compound], in Leydig Cells, Cell Line, Transformed (PMID 32058163)
- Acetylcysteine inhibits the reaction [[Chlorpyrifos affects reactive oxygen species metabolic process] which results in increased abundance of the compound], in Neurons, Cell Line, Tumor, Intracellular Space (PMID 36252918)
- Acetylcysteine inhibits the reaction [[chromium hexavalent ion affects reactive oxygen species metabolic process] which results in increased abundance of the compound], in Adult Germline Stem Cells, Cell Line (PMID 36739042)
- Acetylcysteine inhibits the reaction [[Cisplatin affects reactive oxygen species metabolic process] which results in increased abundance of the compound], in Ovarian Follicle (PMID 33031932)
- Acetylcysteine inhibits the reaction [[cupric chloride affects reactive oxygen species metabolic process] which results in increased abundance of the compound], in Dopaminergic Neurons, Cell Line, Transformed (PMID 37981210)
- Acetylcysteine inhibits the reaction [[cupric chloride results in increased abundance of Copper] promotes the reaction [[[lead acetate results in increased abundance of Lead] which results in increased reactive oxygen species metabolic process] which results in increased abundance of the compound]], in Neurons, Cell Line, Transformed (PMID 40010429)
- Acetylcysteine inhibits the reaction [[Diethylhexyl Phthalate results in increased reactive oxygen species metabolic process] which results in increased abundance of the compound], in Skin, Cell Line, Tumor (PMID 33526986)
- Acetylcysteine inhibits the reaction [[Glutamic Acid affects reactive oxygen species metabolic process] which results in increased abundance of the compound], in Hippocampus, Neurons, Cell Line, Transformed (PMID 37777167)
- Acetylcysteine inhibits the reaction [[Imatinib Mesylate results in increased reactive oxygen species metabolic process] which results in increased abundance of the compound], in Liver, Cell Line, Transformed (PMID 39134127)
- Acetylcysteine inhibits the reaction [[lead acetate results in increased abundance of Lead] promotes the reaction [[[cupric chloride results in increased abundance of Copper] which results in increased reactive oxygen species metabolic process] which results in increased abundance of the compound]], in Neurons, Cell Line, Transformed (PMID 40010429)
- Acetylcysteine inhibits the reaction [[mono-(2-ethylhexyl)phthalate affects reactive oxygen species metabolic process] which results in increased abundance of the compound], in Leydig Cells, Cell Line, Intracellular Space (PMID 39307383)
- Acetylcysteine inhibits the reaction [[mono-(2-ethylhexyl)phthalate affects reactive oxygen species metabolic process] which results in increased abundance of the compound], in Sertoli Cells, Cell Line, Intracellular Space (PMID 39307383)
- Acetylcysteine inhibits the reaction [[mono-(2-ethylhexyl)phthalate results in increased reactive oxygen species metabolic process] which results in increased abundance of the compound], in Ovarian Follicle, Cells, Cultured (PMID 23077170)
- Acetylcysteine inhibits the reaction [[mono-(2-ethylhexyl)phthalate results in increased reactive oxygen species metabolic process] which results in increased abundance of the compound], in Leydig Cells, Cell Line, Tumor, Mitochondria (PMID 20463053)
- Acetylcysteine inhibits the reaction [[Nicotine affects reactive oxygen species metabolic process] which results in increased abundance of the compound], in Insulin-Secreting Cells, Cell Line, Tumor (PMID 32473187)
- Acetylcysteine inhibits the reaction [[Paraquat affects reactive oxygen species metabolic process] which results in increased abundance of the compound], in Microglia, Cell Line, Transformed, Intracellular Space (PMID 34863858)
- Acetylcysteine inhibits the reaction [[Paraquat affects reactive oxygen species metabolic process] which results in increased abundance of the compound], in Lateral Ventricles, Cells, Cultured (PMID 31368586)
- Acetylcysteine inhibits the reaction [[Particulate Matter affects reactive oxygen species metabolic process] which results in increased abundance of the compound], in Lung, Epithelial Cells, Cell Line, Intracellular Space (PMID 27208422)
- Acetylcysteine inhibits the reaction [[ponatinib results in increased reactive oxygen species metabolic process] which results in increased abundance of the compound], in Liver, Cell Line, Transformed (PMID 39134127)
- Acetylcysteine inhibits the reaction [[Silicon Dioxide affects reactive oxygen species metabolic process] which results in increased abundance of the compound], in Pulmonary Alveoli, Macrophages, Cells, Cultured (PMID 34170461)
- Acetylcysteine inhibits the reaction [[Silicon Dioxide affects reactive oxygen species metabolic process] which results in increased abundance of the compound], in Cerebellum, Astrocytes, Cell Line (PMID 39362619)
- Acetylcysteine inhibits the reaction [[sodium arsenite affects reactive oxygen species metabolic process] which results in increased abundance of the compound], in Leydig Cells, Cell Line, Tumor, Intracellular Space (PMID 36000705)
- [Acrolein affects reactive oxygen species metabolic process] which results in increased abundance of the compound, in Insulin-Secreting Cells, Cell Line (PMID 34813903)
- [Acrylamide affects reactive oxygen species metabolic process] which results in increased abundance of the compound, in Epididymis, Spermatozoa (PMID 35032568)
- [Acrylamide affects reactive oxygen species metabolic process] which results in increased abundance of the compound, in Leydig Cells, Cell Line (PMID 36565847)
- [Acrylonitrile affects reactive oxygen species metabolic process] which results in increased abundance of the compound, in Oocytes (PMID 35429547)
- [Acrylonitrile results in increased reactive oxygen species metabolic process] which results in increased abundance of the compound, in Neurons, Cell Line, Transformed (PMID 39615733)
- [[Adenosine Triphosphate co-treated with [sodium arsenite results in increased abundance of arsenite]] affects reactive oxygen species metabolic process] which results in increased abundance of the compound, in Myoblasts, Cell Line, Mitochondria (PMID 34453993)
- [[Adenosine Triphosphate results in increased activity of P2RX7 protein] which affects reactive oxygen species metabolic process] which results in increased abundance of the compound, in Microglia, Cell Line (PMID 23431238)
- ADORA2B protein affects the reaction [[Palmitic Acid results in increased reactive oxygen species metabolic process] which results in increased abundance of the compound], in Chondrocytes, Cell Line, Tumor (PMID 38174997)
- ADORA2B protein inhibits the reaction [MYC protein inhibits the reaction [[Palmitic Acid results in increased reactive oxygen species metabolic process] which results in increased abundance of the compound]], in Chondrocytes, Cell Line, Tumor (PMID 38174997)
- ADORA2B protein promotes the reaction [[Palmitic Acid results in increased reactive oxygen species metabolic process] which results in increased abundance of the compound], in Chondrocytes, Cell Line, Tumor (PMID 38174997)
- [Aflatoxin B1 affects reactive oxygen species metabolic process] which results in increased abundance of the compound, in Kidney (PMID 35304092)
- AHR protein affects the reaction [[Dimethyl Sulfoxide affects reactive oxygen species metabolic process] which results in increased abundance of the compound], in Embryo, Mammalian, Fibroblasts, Cells, Cultured (PMID 33723743)

Compound: Reactive Oxygen Species (MeSH D017382)
